# SPA17
Organism: Homo sapiens
Identifier: Q15506
Protein name: Sperm surface protein Sp17

Regulation collected from pathway and interaction resources:
Binding partners, no direction known: AKAP7 [HINT, HuRI, IntAct; PMID 33961781, 25416956, 32296183]; AKAP7 [HINT, HuRI, IntAct; PMID 33961781, 25416956, 32296183]; MYL6B [HINT, HuRI, IntAct; PMID 33961781, 25416956, 32296183]; ROPN1 [HINT, HPRD, HuRI, IntAct, SPIKE; PMID 17551920, 10591629, 25416956, 32296183]; ROPN1L [HINT, HuRI, IntAct; PMID 33961781, 32296183]

Intercellular roles and location: ecm, extracellular, intracellular